ZBTB17: innate immunity interactions
Curated in InnateDB. Organism: Homo sapiens.

CCND1 interacts with ZBTB17 (physical association; CCND1 dna). electrophoretic mobility shift assay, PMID 9312026
CDKN2A interacts with ZBTB17 (physical association). anti tag coimmunoprecipitation, epithelial cell, cervical cancer cell line, PMID 19901969
Complex of 3 interactors (physical association). anti bait coimmunoprecipitation, epithelial cell, large cell lung cancer cell line, PMID 19901969
Complex of 3 interactors (physical association; MDM2 dna). anti bait coimmunoprecipitation, hepatocyte, hepatoma cell line, PMID 19901969
IRF8 interacts with ZBTB17 (physical association). two hybrid, PMID 12904288
KLF5 interacts with ZBTB17 (physical association). anti tag coimmunoprecipitation, epithelial cell, embryonic kidney cell line, PMID 19419955; affinity chromatography technology, PMID 19419955
ZBTB17 interacts with MYC (physical association). two hybrid, PMID 9312026; affinity chromatography technology, PMID 9312026; affinity chromatography technology, PMID 17418410; affinity chromatography technology, PMID 16352593; affinity chromatography technology, PMID 19786833; affinity chromatography technology, PMID 18923429; affinity chromatography technology, PMID 20426839; anti bait coimmunoprecipitation, PMID 18923429